EC 2.1.1.329: demethylphylloquinol methyltransferase

Other names: 2-phytyl-1,4-naphthoquinol methyltransferase
Class: Transferases (EC 2.-.-.-) > Transferring one-carbon groups (EC 2.1.-.-) > Methyltransferases (EC 2.1.1.-)
Reaction catalysed:
- demethylphylloquinol + S-adenosyl-L-methionine = phylloquinol + S-adenosyl-L-homocysteine + H(+)
Rhea reactions: demethylphylloquinol + S-adenosyl-L-methionine = phylloquinol + S-adenosyl-L-homocysteine + H(+) (RHEA:40551)
Comments:
- The enzyme, found in plants and cyanobacteria, catalyzes the final step in the biosynthesis of phylloquinone (vitamin K1), an electron carrier associated with photosystem I.
- The enzyme is specific for the quinol form of the substrate, and does not act on the quinone form.
- Formerly EC 2.1.1.n12.
Pathways recorded on its proteins:
- Cofactor biosynthesis; phylloquinone biosynthesis (7)

Swiss-Prot proteins (8 in 8 organisms):
- Arabidopsis thaliana (Mouse-ear cress): MENG (Q3ED65)
- Nostoc punctiforme (strain ATCC 29133 / PCC 73102): menG (B2IUM7)
- Nostoc sp. (strain PCC 7120 / SAG 25.82 / UTEX 2576): menG (Q8YLP4)
- Synechococcus elongatus (strain ATCC 33912 / PCC 7942 / FACHB-805) (Anacystis nidulans R2): menG (Q31P90)
- Synechococcus sp. (strain ATCC 27144 / PCC 6301 / SAUG 1402/1) (Anacystis nidulans): menG (Q5N4X9)
- Synechocystis sp. (strain ATCC 27184 / PCC 6803 / Kazusa): menG (P72818)
- Thermosynechococcus vestitus (strain NIES-2133 / IAM M-273 / BP-1): menG (Q8DGE4)
- Trichormus variabilis (strain ATCC 29413 / PCC 7937) (Anabaena variabilis): menG (Q3MD91)
